Complex: Agtr2-Drd3 complex
Organism: Rattus norvegicus
Source: CORUM 5.0

Subunits:
Agtr2
Drd3